Reaction catalysed:
- chloramphenicol + acetyl-CoA = chloramphenicol 3-acetate + CoA
Rhea reactions: chloramphenicol + acetyl-CoA = chloramphenicol 3-acetate + CoA (RHEA:18421)

Swiss-Prot proteins (29 in 21 organisms):
- Acinetobacter baumannii: cat (P62579)
- Acinetobacter calcoaceticus subsp. anitratus: cat (P62578)
- Agrobacterium fabrum (strain C58 / ATCC 33970) (Agrobacterium tumefaciens (strain C58)): cat (P23364)
- Bacillus pumilus (Bacillus mesentericus): cat86 (P00487)
- Campylobacter coli: P22782
- Clostridioides difficile (Peptoclostridium difficile): catD (P11504)
- Clostridium butyricum: catB (Q02736)
- Clostridium perfringens: catQ (P26825), catP (P26826)
- Escherichia coli: cmlA (P22615), cat3 (P00484), catB2 (P26838), cat (P62577)
- Haemophilus influenzae: cat-IIH (P22616)
- Klebsiella aerogenes (Enterobacter aerogenes): catB4 (P50868)
- Klebsiella sp: cat (P58777)
- Morganella morganii (Proteus morganii): cat (P50869)
- Proteus mirabilis: cat (P07641)
- Pseudomonas aeruginosa (strain ATCC 15692 / DSM 22644 / CIP 104116 / JCM 14847 / LMG 12228 / 1C / PRS 101 / PAO1): cat (P26841)
- Salmonella typhi: cat (P62580)
- Staphylococcus aureus: cat (P00485), cat (P00486), cat (P06135), cat (P36882), P36883
- Staphylococcus intermedius: cat (P25309)
- Streptococcus agalactiae: cat (Q03058)
- Streptomyces acrimycini: cat (P20074)
- Vibrio anguillarum (Listonella anguillarum): cat (P49417)

This is EC 2.3.1.28, chloramphenicol O-acetyltransferase.
Class: Transferases (EC 2.-.-.-) > Acyltransferases (EC 2.3.-.-) > Transferring groups other than amino-acyl groups (EC 2.3.1.-)
Comments:
- Chloramphenicol is an antibiotic.
